# (11R)-Methyl carlactonoate
KEGG compound C23077
Also called: (11R)-Methyl carlactonoic acid

## Properties
* Formula: C20H26O5
* Exact mass: 346.1780
* Mol weight: 346.42

## Reactions
* (11R)-Carlactonoic acid + S-Adenosyl-L-methionine <=> (11R)-Methyl carlactonoate + S-Adenosyl-L-homocysteine (R13561, EC 2.1.1.-)
* (11R)-Methyl carlactonoate + 2-Oxoglutarate + Oxygen <=> (11R)-Hydroxymethyl carlactonoate + Succinate + CO2 (R13562, EC 1.14.11.-)

## Pathways
* Carotenoid biosynthesis (map00906)
* Biosynthesis of secondary metabolites (map01110)

## Cross-references
* PubChem: 518520870
